cnc-6 (WB:WBGene00000560)
GO-CAM causal activity model. Organism: Caenorhabditis elegans.

Annotated activities:
- cnc-6 acts in defense response to fungus [expression pattern: PMID 15048112]
- cnc-6 acts in innate immune response [expression pattern: PMID 15048112]